Pathway figure: Mechanisms of the combination CFZ and CPT-11 therapeutic effects
Paper: Enhanced anti-colorectal cancer effects of carfilzomib combined with CPT-11 via downregulation of nuclear factor-κB in vitro and in vivo. WEIWEI TANG, et al. Int J Oncol. 2014 Sep;45(3):995-1010. PMC4121410, F8
Automatic matches of the figure's words to Homo sapiens gene names (unchecked): MAPK14, AKT3, FAS, BIRC5, MAPK1, PIK3CA, AKT1, AKT2, PIK3R3, MAPK12, MAPK3, MAPK11, PIK3R6, PIK3R4, PIK3CB, MAPK13, MAP2K2, PIK3CD, MAP2K1, PIK3CG, NFKB1, PIK3R5, DUSP1

Caption: The mechanisms of the combination CFZ and CPT-11 therapeutic effects. CFZ inhibited CPT-11 induced NF-κB activation, and the combined regimen induces NF-κB inhibition related multiple pathway, including blocking the MEK/ERK pathway, PI3K/AKT pathway dephosphorylation, as well as modulating NF-κB target genes, downregulating survivin to suppress cell proliferation, increasing P21 causing cell cycle arrest, inducing apoptosis by activating CD95 and the caspase 3 pathway. Combined treatment also decreased MMP activity inhibiting cell migration and invasion.
